MNXR149617: dihydroceramide,ferrocytochrome b5:oxygen oxidoreductase (C4-hydroxylating)

Reaction: Phytoceramide (MNXM1107876) + 2 Ferricytochrome b5 (MNXM726598) + H2O (WATER) = Dihydroceramide (MNXM1108387) + 2 Ferrocytochrome b5 (MNXM726616) + O2 (MNXM735438)
Not balanced or not checked.
Compounds:
- Phytoceramide (MNXM1107876; keggC:C12145), C19H38NO4*, charge 0, SMILES [*]C(=O)N[C@@H](CO)[C@H](O)[C@H](O)CCCCCCCCCCCCCC
- Ferricytochrome b5 (MNXM726598; keggC:C00996)
- H2O (WATER; mnx:WATER), H2O, charge 0, SMILES [H]O[H]
- Dihydroceramide (MNXM1108387; keggC:C12126), C19H38NO3*, charge 0, SMILES [*]C(=O)N[C@@H](CO)[C@H](O)CCCCCCCCCCCCCCC
- Ferrocytochrome b5 (MNXM726616; keggC:C00999)
- O2 (MNXM735438; chebi:15379), O2, charge 0, SMILES O=O
EC numbers: 1.14.18.5 (sphingolipid C4-monooxygenase)

The same reaction in each source database:
- KEGG R06526 (dihydroceramide,ferrocytochrome b5:oxygen oxidoreductase (C4-hydroxylating)): Dihydroceramide + 2 Ferrocytochrome b5 + Oxygen + 2 H+ <=> Phytoceramide + 2 Ferricytochrome b5 + H2O
